# hsa-miR-892c-5p

Organism: Mus musculus
Source: miRTarBase
Content: experimentally tested microRNA to target interactions; genes are those of the organism named

Weak evidence from HITS-CLIP聽, PMID 24038734 (1):
Map1b
